# PR:Q13557-3

Organism: Homo sapiens
Source: iPTMnet

Substrates (phosphorylation sites) (1):
- HDAC4 (histone deacetylase 4): S210 (PRO); S246 (PRO); PMID 17179159
